Kinetic measurements of one enzymatic reaction
Neurospora crassa: hercynylcysteine S-oxide synthase (EC 1.14.99.51), egt-1 (Q7RX33). Source: Bioinformatic and biochemical characterizations of C-S bond formation and cleavage enzymes in the fungus Neurospora crassa ergothioneine biosynthetic pathway (PMID 25275953).
  - forward direction; cofactor Fe2+; recombinant; pH 8, 23 °C; concentration(O2) 0.00025 M, concentration(Hercynine) 0 to 0.015 M, concentration(unknown compound) 2.1e-06 M, concentration(gamma-L-Glutamyl-L-cysteine) 0 to 0.04 M, Km(gamma-L-Glutamyl-L-cysteine) 0.00768 ± 0.00111 M, Km(Hercynine) 0.00039 ± 5.8e-05 M, kcat 0.4617 ± 0.02667 s^-1

Reaction: O2 + gamma-L-Glutamyl-L-cysteine + Hercynine <-> H2O + N(alpha)-(L-gamma-Glutamyl)-hercynyl-L-cysteine sulfoxide (SABIO-RK)